MNXR175861: reticuline oxidase

Reaction: FADH2 (MNXM1105762) + dehydroscoulerine (MNXM17177) = (S)-scoulerine (MNXM1302) + FAD (MNXM1364149)
Not balanced or not checked.
Compounds:
- FADH2 (MNXM1105762; chebi:58307), C27H33N9O15P2, charge -2, SMILES CC1=CC2=C(C=C1C)N(C[C@H](O)[C@H](O)[C@H](O)COP(=O)([O-])OP(=O)([O-])OC[C@H]1O[C@@H](N3C=NC4=C3N=CN=C4N)[C@H](O)[C@@H]1O)C1=C(N2)C(=O)NC(=O)N1
- dehydroscoulerine (MNXM17177; metacycM:CPD-11852), C19H18NO4, charge 1, SMILES COC1=CC=C2C=C3C4=CC(O)=C(OC)C=C4CC[N+]3=CC2=C1O
- (S)-scoulerine (MNXM1302; chebi:17129), C19H21NO4, charge 0, SMILES COC1=CC2=C(C=C1O)[C@@H]1CC3=C(CN1CC2)C(O)=C(OC)C=C3
- FAD (MNXM1364149; chebi:57692), C27H33N9O15P2, charge 0, SMILES CC1=CC2=C(C=C1C)N(C[C@H](O)[C@H](O)[C@H](O)COP(=O)(O)OP(=O)(O)OC[C@H]1O[C@@H](N3C=NC4=C3N=CN=C4N)[C@H](O)[C@@H]1O)C1=NC(=O)NC(=O)C1=N2
EC numbers: 1.21.3.-

The same reaction in each source database:
- ModelSEED rxn21195 (reticuline oxidase; RXN-10888.c): FAD + (S)-Scoulerine = H+ + FADH2 + dehydroscoulerine
